Organism: Bos taurus
Type: enzyme
General function: Involved in hydrogen ion transmembrane transporter acti

## Associated metabolites
Hydrogen

Protein: Similar to ATPase 6 (UniProt Q85EA5, BMDBP00776)